Hypoxia-resistant profile implies vulnerability of cancer stem cells to physiological agents, which suggests new therapeutic targets
Hypoxia-resistant profile implies vulnerability of cancer stem cells to physiological agents, which suggests new therapeutic targets. Maria Grazia Cipolleschi, et al. Cell Cycle. 2014 Jan 15;13(2):268-278. PMC3906243, F6

Figure 6. The metabolic network which regulates the cell cycle activation at the O2-dependent G1/S transition. The core of the network is the cellular redox-state expressed by the cytosolic NADP/NADPH ratio. This ratio (A) regulates the transfer of reducing equivalents (H) from the methylentetrahydrofolate (CH2-FH4) to methenyltrahydrofolate (CH-FH4), a crucial NADP-dependent reaction generating NADPH. This is a limiting step of the synthesis of purine ring (B), required for the amplification of purine pools indispensable for the G1–S transition. A fundamental role in the regulation of the NADP/NADPH ratio is played by folate, whose reduction to FH4 by the dehydrofolic reductase (DHFR) generates NADP (A). The addition of an excess of the reaction product, FH4, can impair the DHFR activity, leading to an increment of NADPH, with the consequent reductive shift of the NADP/NADPH ratio and the inhibition of the G1/S transition. Consistently, FH4 mimics the effects of MTX, a powerful inhibitor of DHFR (A), incrementing the NADPH levels and inhibiting cell recruitment into S. Whatever the mechanism incrementing the cytosolic NADPH, including an excess of glutamine through the glutaminolytic pathway (A), has an inhibitory effect, unless it is removed by the shuttle mechanisms, which discharge the cytosolic reducing equivalents onto the mitochondrial respiratory chain. This role of the shuttles accounts for the fact that the activity of the chain is crucial for the G1/S transition, which is impaired by a specific inhibitor like antimycin A (C). A similar inhibition can be performed whenever the chain, although not inhibited, it is saturated by reducing equivalents produced by oxidizable substrates of the Krebs cycle, mostly pyruvate.

Text mining of the figure suggests these Homo sapiens genes: FH, DHFR, CHDH
